Regulon: PdxW regulon
Species: Streptomyces scabiei 87.22
Database: RegPrecise 3
Biological process: Pyridoxine/pyridoxal homeostasis
Regulator family: GntR/MocR
Regulator locus tag: SCAB_76461
Regulog: PdxW - Streptomycetaceae
Regulator type: Transcription factor
Size: 2 genes in 2 operons
Method: comparative genomics reconstruction; positions are relative to the first gene's start codon

Regulated operons:
Operon pdxO
  Sites: ATTCTCCTAGCACAAA at -48 (score 4.8); TATGCACTAGTGCAAT at -26 (score 5.2)
  pdxO (SCAB_76451): Pyridoxamine 5'-phosphate oxidase-related, FMN-binding
Operon pdxW
  Sites: ATTGCACTAGTGCATA at -40 (score 5.2); TTTGTGCTAGGAGAAT at -18 (score 4.8)
  pdxW (SCAB_76461): Predicted transcriptional regulator of pyridoxine metabolism, GntR/MocR family
